Slco1b2, Slco1a1 mouse PMID:24194565
GO-CAM causal activity model. Organism: Mus musculus.
Gene products: MGI:5905757, Slco1a1, Slco1b2

Steps, upstream to downstream:
1. activity of Slco1a1 [PMID 24194565]
   is causally upstream of or within step 2 (response to xenobiotic stimulus) [PMID 24194565]

2. response to xenobiotic stimulus
   occurs in: plasma [PMID 24194565]

3. activity of Slco1b2 [PMID 24194565]
   is causally upstream of or within step 4 (response to xenobiotic stimulus) [PMID 24194565]

4. response to xenobiotic stimulus
   occurs in: plasma [PMID 24194565]

5. activity of Slco1a1 [PMID 24194565]
   is causally upstream of or within step 6 (xenobiotic transport) [PMID 24194565]

6. xenobiotic transport
   occurs in: bile [PMID 24194565]

7. activity of Slco1b2 [PMID 24194565]
   is causally upstream of or within step 8 (xenobiotic transport) [PMID 24194565]

8. xenobiotic transport
   occurs in: bile [PMID 24194565]

9. activity of Slco1a1 [PMID 24194565]
   is causally upstream of or within step 10 (gene expression) [PMID 24194565]

10. gene expression
   input: MGI:5905757 [PMID 24194565]

11. activity of Slco1b2 [PMID 24194565]
   is causally upstream of or within step 12 (gene expression) [PMID 24194565]

12. gene expression
   input: MGI:5905757 [PMID 24194565]